Pathway figure: TRPC channel-mediated neuroprotection by PDGF involves Pyk2/ERK/CREB pathway
Paper: TRPC channel-mediated neuroprotection by PDGF involves Pyk2/ERK/CREB pathway. Honghong Yao, et al. Cell Death Differ. 2009 Dec;16(12):1681-1693. PMC2783976, Figure 10
Text mining of the figure suggests these Homo sapiens genes: AKT3, PLCD1, PLCG1, PLCB4, PLCD3, PLCG2, PLCB2, PLCE1, PIK3R4, AKT1, AKT2, PTK2B, PLCD4, CREB3, PLCZ1, CREB3L4, CREM, PLCB1, PIK3CG, PLCB3, PIK3CA, PIK3R3, PDGFC, CREB5, PIK3R5, PIK3R6, PIK3CD, CREB1, ATF2, PDGFB, MAPK1, ATF1, PIK3CB, CREB3L2, CREB3L3, MAPK3, CREB3L1, PDGFD, PDGFA

Caption: PDGF-mediated engagement of the PDGF-β receptor stimulates the PLC/IP3 R pathway, which in turn, activates TRPC channels resulting in elevation of [Ca2+]i transients. [Ca2+]i elevation in turn results in activation of Pyk2/ERK pathways leading to CREB activation and consequently neuronal survival. In addition to this, PDGF/PDGF-βR axis can also activate another distinct pathway - PI3K/Akt, which can also lead to potentiation of neuronal survival.
